MNXR199482: reaction in the MetaNetX namespace

Reaction: an [L-cysteine desulfurase]-S-sulfanyl-L-cysteine (MNXM146527) + a [molybdopterin synthase sulfurtransferase]-L-cysteine (MNXM1562967) = an [L-cysteine desulfurase]-L-cysteine (MNXM146528) + a [molybdopterin synthase sulfurtransferase]-S-sulfanyl-L-cysteine (MNXM1562968)
Mass and charge balanced.
Compounds:
- an [L-cysteine desulfurase]-S-sulfanyl-L-cysteine (MNXM146527; metacycM:L-Cysteine-Desulfurase-persulfide), C3H5NOS2*2, charge 0, SMILES [*]N[C@@H](CSS)C([*])=O
- a [molybdopterin synthase sulfurtransferase]-L-cysteine (MNXM1562967; metacycM:MOCS3-Cysteine), C3H5NOS*2, charge 0, SMILES [*]N[C@@H](CS)C([*])=O
- an [L-cysteine desulfurase]-L-cysteine (MNXM146528; metacycM:Cysteine-Desulfurase-L-cysteine), C3H5NOS*2, charge 0, SMILES [*]N[C@@H](CS)C([*])=O
- a [molybdopterin synthase sulfurtransferase]-S-sulfanyl-L-cysteine (MNXM1562968; metacycM:MOCS3-Cysteine-Persulfide), C3H5NOS2*2, charge 0, SMILES [*]N[C@@H](CSS)C([*])=O

The same reaction in each source database:
- MetaCyc RXN-22697: an [L-cysteine desulfurase]-S-sulfanyl-L-cysteine + a [molybdopterin synthase sulfurtransferase]-L-cysteine => an [L-cysteine desulfurase]-L-cysteine + a [molybdopterin synthase sulfurtransferase]-S-sulfanyl-L-cysteine
